EC 3.1.3.37, sedoheptulose-bisphosphatase (SABIO-RK enzyme)
Other names: sedoheptulose-1,7-bisphosphate 1-phosphohydrolase; SBPase; sedoheptulose 1,7-diphospate phosphatase; sedoheptulose 1,7-diphosphatase; sedoheptulose diphosphatase; sedoheptulose bisphosphatase; sedoheptulose 1,7-bisphosphatase
Class: Hydrolases > Acting on ester bonds > Phosphoric monoester hydrolases

Reactions measured:
- H2O + Sedoheptulose 1,7-bisphosphate <-> Phosphate + Sedoheptulose 7-phosphate
- H2O + Fructose 1,6-bisphosphate <-> Phosphate + Fructose 6-phosphate